MNXR199717: reaction in the MetaNetX namespace

Reaction: a reduced two electron carrier (MNXM36) + (4Z,7Z,10Z,13Z,16Z,19Z)-docosahexaenoate (MNXM7161) + O2 (MNXM735438) = 13-hydroxy-(4Z,7Z,10Z,14E,16Z,19Z)-docosahexaenoate (MNXM733678) + Acceptor (MNXM8975) + H2O (WATER)
Not balanced or not checked.
Compounds:
- a reduced two electron carrier (MNXM36; metacycM:Donor-H2), H4*, charge 0, SMILES [H][*]([H])([H])[H]
- (4Z,7Z,10Z,13Z,16Z,19Z)-docosahexaenoate (MNXM7161; chebi:77016), C22H31O2, charge -1, SMILES CC/C=C\C/C=C\C/C=C\C/C=C\C/C=C\C/C=C\CCC(=O)[O-]
- O2 (MNXM735438; chebi:15379), O2, charge 0, SMILES O=O
- 13-hydroxy-(4Z,7Z,10Z,14E,16Z,19Z)-docosahexaenoate (MNXM733678; chebi:90815), C22H31O3, charge -1, SMILES CC/C=C\C/C=C\C=C\C(O)C/C=C\C/C=C\C/C=C\CCC(=O)[O-]
- Acceptor (MNXM8975; keggC:C00028)
- H2O (WATER; mnx:WATER), H2O, charge 0, SMILES [H]O[H]
EC numbers: 1.14.99

The same reaction in each source database:
- MetaCyc RXN-23023: (4Z,7Z,10Z,13Z,16Z,19Z)-docosahexaenoate + dioxygen + a reduced two electron carrier + H+ => 13-HDoHE + H2O + an oxidized electron carrier
